Protein glycosylation in Mycolicibacterium smegmatis (strain MKD8) (Mycobacterium smegmatis)

Class: Protein modification

Member: Polyprenol-phosphate-mannose--protein mannosyltransferase, gene pmt, UniProt L8F4Z2, EC 2.4.1.-
  Location: Cell membrane; Multi-pass membrane protein
  Function: Protein O-mannosyltransferase that catalyzes the transfer of a single mannose residue from a polyprenol phospho-mannosyl lipidic donor to the hydroxyl group of selected serine and threonine residues in acceptor proteins (By similarity). Involved in DNA conjugation, in at least the recipient strain (PubMed:18554329).
  Evidence for the pathway: by similarity
